TRNA-queuosine biosynthesis in Bacteroides fragilis (strain ATCC 25285 / DSM 2151 / CCUG 4856 / JCM 11019 / LMG 10263 / NCTC 9343 / Onslow / VPI 2553 / EN-2)

Class: tRNA modification

Member: S-adenosylmethionine:tRNA ribosyltransferase-isomerase, gene queA (BF0070), UniProt Q5LJ28, EC 2.4.99.17
  7-aminomethyl-7-carbaguanosine(34) in tRNA + S-adenosyl-L-methionine = epoxyqueuosine(34) in tRNA + adenine + L-methionine + 2 H(+) [RHEA:32155]
  Location: Cytoplasm
  Function: Transfers and isomerizes the ribose moiety from AdoMet to the 7-aminomethyl group of 7-deazaguanine (preQ1-tRNA) to give epoxyqueuosine (oQ-tRNA).
  Evidence for the pathway: by sequence model
Member: NADPH-dependent 7-cyano-7-deazaguanine reductase, gene queF (BF1397), UniProt Q5LFI5, EC 1.7.1.13
  7-aminomethyl-7-carbaguanine + 2 NADP(+) = 7-cyano-7-carbaguanine + 2 NADPH + 3 H(+) [RHEA:13409]
  Location: Cytoplasm
  Evidence for the pathway: by sequence model
